TRNA modification in Escherichia coli O157:H7

Class: tRNA modification

Member: tRNA-cytidine(32) 2-sulfurtransferase, gene ttcA (Z2416), UniProt Q8X8Q5, EC 2.8.1.-
  cytidine(32) in tRNA + S-sulfanyl-L-cysteinyl-[cysteine desulfurase] + AH2 + ATP => 2-thiocytidine(32) in tRNA + L-cysteinyl-[cysteine desulfurase] + A + AMP + diphosphate + H(+) [RHEA:57048]
  Cofactors: Mg(2+), [4Fe-4S] cluster
  Location: Cytoplasm
  Function: Catalyzes the ATP-dependent 2-thiolation of cytidine in position 32 of tRNA, to form 2-thiocytidine (s(2)C32). The sulfur atoms are provided by the cysteine/cysteine desulfurase (IscS) system.
  Evidence for the pathway: by sequence model
Member: Sulfur carrier protein TusA, gene tusA (Z4844), UniProt P0A892
  Location: Cytoplasm
  Function: Sulfur carrier protein involved in sulfur trafficking in the cell. Part of a sulfur-relay system required for 2-thiolation during synthesis of 2-thiouridine of the modified wobble base 5-methylaminomethyl-2-thiouridine (mnm(5)s(2)U) in tRNA. Interacts with IscS and stimulates its cysteine desulfurase activity. Accepts an activated sulfur from IscS, which is then transferred to TusD, and thus determines the direction of sulfur flow from IscS to 2-thiouridine formation. Also appears to be involved in sulfur transfer for the biosynthesis of molybdopterin.
  Evidence for the pathway: by sequence model
